# (L-Seryl)adenylate
KEGG compound C05820
Also called: L-Seryl-adenylate

[Properties]
Formula: C13H19N6O9P
Exact mass: 434.0951
Mol weight: 434.30

[Reactions]
ATP + L-Serine <=> Diphosphate + (L-Seryl)adenylate (R12779, EC 6.2.1.72)
(L-Seryl)adenylate + Peptidyl-carrier protein <=> AMP + L-Seryl-[peptidyl-carrier protein] (R12780, EC 6.2.1.72)

[Cross-references]
PubChem: 8115
ChEBI: 286 61645
J-GLOBAL: J2.759.865J
